# HrcA regulon

Organism: Xanthomonas campestris pv. campestris str. ATCC 33913
Source: RegPrecise 3
Regulator type: Transcription factor
Regulation mode: repressor
Size: 2 genes in 1 operons
Method: comparative genomics reconstruction; positions are relative to the first gene's start codon

Regulated operons:
- groS-groL. Site: CTGGCAGTCGTCACATACGAGTGCTAA at -77 (score 7.1). Genes: groS (XCC0522): Heat shock protein 60 family co-chaperone GroES; groL (XCC0523): Heat shock protein 60 family chaperone GroEL.

Biological process: Heat shock response
Effector: Heat shock
Regulator family: HrcA
Regulator locus tag: XCC1472
Regulog: HrcA - Xanthomonadales
